Pathway figure: Evolutionary redesign of the Atlantic cod (Gadus morhua L.) Toll-like receptor repertoire by gene losses and expansions
Paper: Evolutionary redesign of the Atlantic cod (Gadus morhua L.) Toll-like receptor repertoire by gene losses and expansions. Monica H. Solbakken, et al. Sci Rep. 2016;6:25211. PMC4850435, Figure 6
Possible Homo sapiens genes, matched automatically to the figure's text: LBP, TLR4, LY96, TLR5, TLR2, TLR6, CD14, TLR1, TOLLIP, RAC1, MYD88, TLR9, TIRAP, TLR7, TLR8, TLR3, FADD, CASP8, CXCL9, CXCL10, CXCL11, CCL3, CD40, IL1B, CD80, IL6, CCL4, CD86, CCL5

Caption: Ligands are: PG – peptidoglycan (gram positive bacteria), LP – lipoprotein, LA – lipoarabinomannan, Z – zymosan (yeast), LPS – lipopolysaccharide (gram negative bacteria), G- – gram negative bacteria, F – flagellin, CpG – umethylated CpG DNA from bacteria. TLR1/6, TLR2, TLR4 and TLR5 are not found in Atlantic cod (also see and ). The presence of CD14, LY96 and CD80/86 was difficult to determine and are thus marked as putative. TLR14, TLR21, TLR22, TLR23 and TLR25 have unknown signaling pathways, but are drawn at their most likely affiliated membranes with the exception of TLR22 drawn at the plasma membrane due to incongruent reports.
